Compound: 5'-Hydroxyoligoribonucleotide
KEGG compound C01199

Properties
  Formula: C10H17O10PR2(C5H8O6PR)n

Cross-references
  PubChem: 4424
